SPINK13 (Homo sapiens): relations recorded in Comparative Toxicogenomics Database

SPINK13 is affected by Arsenic [PMID 25304211]; Copper [PMID 20971185]; Lactic Acid [PMID 30851411]; benzo[a]pyrene [PMID 22316170, 27901495]; cyclosporin A [PMID 20106945]; malathion [PMID 37047231]; progesterone [PMID 21795739]; sodium arsenite [PMID 29301061]; sulforaphane [PMID 31838189]; valproic acid [PMID 29154799].